SDHAF3 (Homo sapiens): relations recorded in Comparative Toxicogenomics Database
This database curates links between chemicals and genes. Its gene-to-gene pairs are inferred by rule, often only because both genes are linked to the same chemical, so the cited papers may not show a direct effect.

SDHAF3 has its expression controlled by INS [PMID 28628672].
SDHAF3 has its state changed by AQP7 [PMID 11972053, 32406909]; AQP9 [PMID 11972053, 19341753, 32406909]; AS3MT [PMID 28537708, 32406909]; CTSL [PMID 23968587, 32406909]; GSTO1 [PMID 16930657, 32406909]; PNP [PMID 12928150, 19248796, 32406909]; SLCO1B1 [PMID 16479312, 32406909].
SDHAF3 is affected by 2,3,7,8-tetrachlorodibenzodioxine [PMID 20106945, 21215274, 21632981]; 2-methylcholine [PMID 21179406]; 3-isobutyl-1-methyl-7H-xanthine [PMID 28628672]; Arsenic [PMID 25304211]; Lactic Acid [PMID 30851411]; N(alpha)-methyl-L-tryptophan [PMID 31054353]; aflatoxin B1 [PMID 27153756]; arsenite(3-) [PMID 32406909]; bisphenol A [PMID 28628672, 36232920]; bisphenol F [PMID 28628672]; butan-1-ol [PMID 29432896]; cisplatin [PMID 27392435]; cobalt dichloride [PMID 19376846, 24386269]; copper(II) sulfate [PMID 19549813]; cyclosporin A [PMID 20106945, 25562108]; dexamethasone [PMID 28628672]; doxorubicin [PMID 29803840]; hydralazine [PMID 17183730]; indometacin [PMID 28628672]; phenobarbital [PMID 19159669]; temozolomide [PMID 31758290]; urethane [PMID 28818685]; valproic acid [PMID 17183730, 23179753, 25979313, 28001369, 29154799, 37505509]; vorinostat [PMID 27188386].
SDHAF3 is in a complex with G3BP1.